Ortholog: ADP-dependent NAD(P)H-hydrate dehydratase / NAD(P)H-hydrate epimerase
KEGG ortholog K23997
Symbol: nnr
EC: 4.2.1.136, 5.1.99.6

Functional classification:
* KEGG Orthology (KO) > Not Included in Pathway or Brite > Unclassified: metabolism > Enzymes with EC numbers
* Enzymes > 4. Lyases > 4.2  Carbon-oxygen lyases > 4.2.1  Hydro-lyases > 4.2.1.136  ADP-dependent NAD(P)H-hydrate dehydratase
* Enzymes > 5. Isomerases > 5.1  Racemases and epimerases > 5.1.99  Acting on other compounds > 5.1.99.6  NAD(P)H-hydrate epimerase

Genes in model organisms:
* Escherichia coli K-12 MG1655: nnr
* Mycobacterium tuberculosis H37Rv: Rv3433c
* Pseudomonas aeruginosa PAO1: PA4949
* Synechocystis sp. PCC 6803: sll1433

Cross-references:
* COG: COG0063 COG0062
* GO: 0052855

References:
* Marbaix AY et al. Extremely conserved ATP- or ADP-dependent enzymatic system for nicotinamide nucleotide repair. J Biol Chem 286:41246-52 (2011) doi:10.1074/jbc.C111.310847
